Reaction: NADH (MNXM10) + 3,5-Dihydroxy-1,4-naphthoquinone (MNXM1369290) + 2 H(+) (MNXM1) = naphthalene-1,2,4,8-tetrol (MNXM162414) + NAD(+) (MNXM8)
Mass and charge balanced.
Compounds:
- NADH (MNXM10; chebi:57945), C21H27N7O14P2, charge -2, SMILES NC(=O)C1=CN([C@@H]2O[C@H](COP(=O)([O-])OP(=O)([O-])OC[C@H]3O[C@@H](N4C=NC5=C4N=CN=C5N)[C@H](O)[C@@H]3O)[C@@H](O)[C@H]2O)C=CC1
- 3,5-Dihydroxy-1,4-naphthoquinone (MNXM1369290; seedM:cpd02540), C10H5O4, charge -1, SMILES O=C1[CH-]C(=O)C2=CC=CC(O)=C2C1=O
- H(+) (MNXM1; mnx:PROTON), H, charge 1, SMILES [H+]
- naphthalene-1,2,4,8-tetrol (MNXM162414; chebi:133723), C10H8O4, charge 0, SMILES OC1=CC(O)=C(O)C2=C(O)C=CC=C12
- NAD(+) (MNXM8; chebi:57540), C21H26N7O14P2, charge -1, SMILES NC(=O)C1=CC=C[N+]([C@@H]2O[C@H](COP(=O)([O-])OP(=O)([O-])OC[C@H]3O[C@@H](N4C=NC5=C4N=CN=C5N)[C@H](O)[C@@H]3O)[C@@H](O)[C@H]2O)=C1

The same reaction in each source database:
- ModelSEED: NAD + 3,5-dihydroxy-1,4-naphthoquinol = NADH + 2 H+ + 3,5-Dihydroxy-1,4-naphthoquinone

Names: 3-hydroxyjuglone reductase
EC numbers: 1.1.1.M32
Source identifiers: ModelSEED rxn45965
MetaNetX MNXR197014
